# N-alpha-acetyltransferase 60
KEGG ortholog K21121
Symbol: NAA60
EC: 2.3.1.259

[Diseases]
Familial idiopathic basal ganglia calcification (H01574)

[Functional classification]
KEGG Orthology (KO) > Brite Hierarchies > Protein families: genetic information processing > Chromosome and associated proteins
Enzymes > 2. Transferases > 2.3  Acyltransferases > 2.3.1  Transferring groups other than aminoacyl groups > 2.3.1.259  N-terminal methionine Nalpha-acetyltransferase NatF
Chromosome and associated proteins > Eukaryotic type > Histone modification proteins > HATs (histone acetyltransferases)

[Genes in model organisms]
Homo sapiens (human): NAA60
Mus musculus (house mouse): Naa60
Drosophila melanogaster (fruit fly): 3L:9726895..>9729650 Naa60
Caenorhabditis elegans (nematode): F30F8.10
Rattus norvegicus (rat): Naa60
Danio rerio (zebrafish): naa60

[Cross-references]
GO: 0004596

[References]
Van Damme P et al. NatF contributes to an evolutionary shift in protein N-terminal acetylation and is important for normal chromosome segregation. PLoS Genet 7:e1002169 (2011) PMID:21750686
